Arabidopsis thaliana: enzymatic reactions outside pathways, EC 2.4 (part 3 of 3)

Source: AraCyc

Reactions (part 3 of 3):
- UDP-α-D-glucose + sinapate => 1-O-sinapoyl-β-D-glucose + UDP (EC 2.4.1.120; SINAPATE-1-GLUCOSYLTRANSFERASE-RXN)
   enzyme: sinapate 1-glucosyltransferase, encoded by AT4G15500, AT4G15490, AT4G15480
   enzyme: sinapate-1-glucosyltransferase, encoded by SGT1 (AT3G21560); evidence: PMID 11144274, 11187886, 11042211, 11042215, 12721858. Note: The sinapate-1-glucosyltransferase from Arabidopsis thaliana was first identified by homology to a similar enzyme found in Brassica napus [PMID 11144274]. When it was cloned and expressed in E. coli, the enzyme showed a high preference for sinapate [PMID 11187886]. In an independent study, the same enzyme was obtained through screening GenBank with the UDP-glucosyltransferase (UGT) signature motif, resulting in the identification of 36 putative glucosyltransgerases. The proteins were recombinantly expressed in E. coli and tested for substrate specificity. Out of 36 recombinant proteins only 3 expressed activities toward cinnamic acids and among them only UGT84A2 was specific for the formation of the sinapate-1-O-glucose ester [PMID 11042211]. Arabidopsis has a large multigene family of putative UGT sequences which have been phylogenetically analysed and arranged into 12 groups [PMID 11042215]. All the genes expressing sinapate-1-glucosyltransferase activity are ranked within one group (L), supporting this classification as a predictive framework for putative catalytic activities. Glucosylation is believed to be involved in the detoxification mechanism of plants. It has been demonstrated that UGT84A2 can also glucosylate xenobiotic compounds like TCP (2,4,5-trichlorophenol). However, whereas the presence of sinapic acid strongly inhibited the TCP glucosylation the sinapate ester formation was not affected by the presence of TCP. That indicates that priority is given to the native substrate and no competition for the sinapic acid ester biosynthesis occurs with xenobiotic substrates for this enzyme in vivo [PMID 12721858].
- GDP-α-D-mannose + [β-D-Man-(1→2)-α-D-Man-(1→2)-α-D-Man-(1→3)]ₙ-α-D-Man-(1→3)-α-D-Man-(1→3)-α-D-Man-(1→3)-αGlcNAc-PP-Und => α-D-Man-(1→3)-[α-D-Man-(1→3)-β-D-Man-(1→2)-α-D-Man-(1→2)]ₙ-α-D-Man-(1→3)-α-D-Man-(1→3)-α-D-Man-(1→3)-αGlcNAc-PP-Und + GDP + H+ (EC 2.4.1; RXN-22103)
   enzyme: enzyme, encoded by AT3G10630
- a GXGG xylogulcan + 2 UDP-α-D-xylose => an XXXG xylogulcan + 2 UDP + 2 H+ (EC 2.4.2.39; RXN-12415)
   enzyme: xyloglucan 6-xylosyltransferase, encoded by AT1G18690, AT4G38310, AT2G24630, AT4G37690, AT4G31590, AT3G07330, AT5G07720, AT2G22900, AT4G07960
   enzyme: Probable xyloglucan 6-xylosyltransferase 5, encoded by AT1G74380
   enzyme: Xyloglucan 6-xylosyltransferase 2, encoded by XT2 (AT4G02500); evidence: PMID 16982611. Note: This enzyme, which belongs to CAZy glycosyl transferase family GT34, catalyzes the transfer of xylose from UDP-α-D-xylose onto β(1,4)-linked glucan chains The enzyme preferentially adds one xylose to unsubstituted glucans at the fourth position from the reducing end. When using cellopentaose (GGGGG) as substrate the enzyme produced mostly GXGGG, with minor amounts of XGGGG and GGXGG. Activity with cellohexaose was 4-fold higher, and produced GGXGGG [PMID 16982611]. Under high donor concentrations and longer incubation time the enzyme also adds a second xylose at the third position from the reducing end, forming GGXXGG [PMID 16982611]. Very small amounts of tri-xylosylated molecules GXXXGG) were also detected. The Arabidopsis thaliana XXT2 gene was cloned and overexpressed in insect cells, and detergent-slubilized extracts were analyzed for activity [PMID 16982611]. The activities of XXT1 and XXT2 appear identical in vitro.
   enzyme: α-xylosyltransferase, encoded by XT1 (AT3G62720); evidence: PMID 12032363, 16982611. Note: This enzyme, which belongs to CAZy glycosyl transferase family GT34, catalyzes the transfer of xylose from UDP-α-D-xylose onto β(1,4)-linked glucan chains The enzyme preferentially adds one xylose to unsubstituted glucans at the fourth position from the reducing end. When using cellopentaose (GGGGG) as substrate the enzyme produced mostly GXGGG, with minor amounts of XGGGG and GGXGG [PMID 12032363]. Activity with cellohexaose was 4-fold higher, and produced GGXGGG [PMID 16982611]. Under high donor concentrations and longer incubation time the enzyme also adds a second xylose at the third position from the reducing end, forming GGXXGG [PMID 16982611]. Very small amounts of the tri-xylosylated molecule GXXXGG were also detected. The Arabidopsis thaliana XXT1 gene was cloned and overexpressed in the yeast Pichia pastoris, and the recombinant protein was patially purified and analyzed for activity [PMID 12032363]. A preformed precursor molecule is necessary for the addition of xylose. The enzyme from pea requires a minimum size of five glucose residues, while the enzyme from Arabidopsis requires only four. Large molecules, such as carboxymethyl cellulose, were also used [PMID 12032363]. The activities of XXT1 and XXT2 appear identical in vitro.
   enzyme: Xyloglucan glycosyltransferase 4, encoded by CSLC4 (AT3G28180); evidence: PMID 11554468, 17488821. Note: Efforts to identify the Golgi-localized glucan synthase responsible for xyloglucan biosynthesis by traditional methods of protein purification have not been successful [PMID 6457048, 8363577]. Because of the structural similarity between the β-linked glycan chains of xyloglucan and those of cellulose, the cellulose synthase-like (CSL) genes were suggested as candidates [PMID 11554468], and several results supported this suggestion [PMID 16574868, 19321749, 20497371]. The CSLC4 gene of Arabidopsis thaliana was found based on its homology with the CSLC gene of Tropaeolum majus (common Nasturium). The CSLC gene is highly upregulated during a growth phase during which nasturium accumulates large quantities of xyloglucan as a storage polysaccharide [PMID 17488821]. The Arabidopsis CSLC4 gene was cloned and expressed in the yeast Pichia pastoris. Even though the protein could be detected in Pichia pastoris cell extracts, no in vitro activity could be measured. However, cells expressing the gene accumulated soluble β-1,4-linked glucans oligosaccharides of between four and six residues in length. Pichia pastoris cells co-expressing both the Arabidopsis thaliana CSLC4 gene and the XXT1 gene (encoding xyloglucan 6-xylosyltransferase 1) accumulated much longer β-1,4-glucans, suggesting that the XT1 and CSLC4 proteins interact directly or indirectly to extend the length of the product [PMID 17488821].
- UDP-α-D-galactose + a [procollagen]-(5R)-5-hydroxy-L-lysine => a [procollagen]-(5R)-5-O-(β-D-galactosyloxy)-L-lysine + H+ + UDP (EC 2.4.1.50; PROCOLLAGEN-GALACTOSYLTRANSFERASE-RXN)
   enzyme: procollagen galactosyltransferase, encoded by AT1G22950, AT1G48740, AT5G43660, AT1G48700
- UDP-α-D-glucose + a 1,2-diacyl-sn-glycerol => a 1,2-diacyl-3-O-(α-D-glucopyranosyl)-sn-glycerol + UDP + H+ (EC 2.4.1.337; 2.4.1.157-RXN)
   enzyme: 1,2-diacylglycerol 3-alpha-glucosyltransferase, encoded by AT4G19460
- n 1,4-α-D-glucan => n starch (EC 2.4.1.18; RXN-7710)
   enzyme: 1,4-alpha-glucan branching enzyme, encoded by AT5G03650. Note: BE2 (branching enzyme 2)
   enzyme: 1,4-alpha-glucan branching enzyme, encoded by AT2G36390
- dolichyl diphosphooligosaccharide [in] + a [protein]-L-asparagine [in] => a dolichyl pyrophosphate + a [glycoprotein]-L-asparagine-[oligosaccharide] [in] + H+ [in] (EC 2.4.99.18; RXN-16761)
   enzyme: dolichyl-diphosphooligosaccharide--protein glycotransferase, encoded by AT1G34130, AT5G19690
- GDP-β-L-fucose + Man3GlcNAc4-[protein] => an N4-{β-D-GlcNAc-(1→2)-α-D-Man-(1→3)-[β-D-GlcNAc-(1→2)-α-D-Man-(1→6)]-β-D-Man-(1→4)-β-D-GlcNAc-(1→4)-[α-L-Fuc-(1→6)]-β-D-GlcNAc}-N-Asn-[protein] + H+ + GDP (EC 2.4.1.68; 2.4.1.68-RXN)
   enzyme: glycoprotein 6-alpha-L-fucosyltransferase, encoded by AT5G28960, AT5G28910
- S-methyl-5'-thioadenosine + phosphate <=> adenine + S-methyl-5-thio-α-D-ribose 1-phosphate (EC 2.4.2.28; 5-METHYLTHIOADENOSINE-PHOSPHORYLASE-RXN)
   enzyme: 5'-methylthioadenosine/S-adenosylhomocysteine nucleosidase 1, encoded by AT4G38800
   enzyme: methylthioadenosine nucleosidase, encoded by AT4G34840
- UDP-α-D-galactose + a 3-O-[β-D-galactosyl-(1→4)-β-D-xylosyl]-L-seryl-[protein] => a 3-O-[β-D-galactosyl-(1→3)-β-D-galactosyl-(1→4)-β-D-xylosyl]-L-seryl-[protein] + UDP + H+ (EC 2.4.1.134; 2.4.1.134-RXN)
   enzyme: galactosylxylosylprotein 3-beta-galactosyltransferase, encoded by AT1G33430, AT1G77810, AT1G32930, AT4G26940, AT5G53340, AT5G57500, AT1G05170, AT1G11730, AT1G22015, AT2G25300, AT2G32430
- a nucleoside diphosphate-glucose + a 1,4-α-D-glucan <=> a nucleoside diphosphate + a 1,4-α-D-glucan (EC 2.4.1.242; 2.4.1.242-RXN)
   enzyme: Granule-bound starch synthase 1, chloroplastic/amyloplastic, encoded by AT1G32900. Note: GSSBI is a granule-bound starch synthase I involved in amylose biosynthesis [PMID 12777053, 21624979].
- CMP-N-acetyl-β-neuraminate + a type 2 histo-blood group antigen precursor disaccharide => an N-acetyl-α-neuraminyl-(2→3)-β-D-galactosyl-(1→4)-N-acetyl-β-D-glucosaminyl-R + CMP + H+ (EC 2.4.3.6; 2.4.99.6-RXN)
   enzyme: N-acetyllactosaminide alpha-2,3-sialyltransferase, encoded by AT5G55820, AT3G50370
- a 1,4-β-D-glucan + UDP-α-D-xylose => a GXGG xylogulcan + UDP (EC 2.4.2.39; RXN-9461)
   enzyme: xyloglucan 6-xylosyltransferase, encoded by AT1G18690, AT4G38310, AT2G24630, AT4G37690, AT4G31590, AT3G07330, AT5G07720, AT2G22900, AT4G07960
   enzyme: Probable xyloglucan 6-xylosyltransferase 5, encoded by AT1G74380
   enzyme: xyloglucan 6-xylosyltransferase, encoded by XT2 (AT4G02500); evidence: PMID 16982611. Note: This enzyme, which belongs to CAZy glycosyl transferase family GT34, catalyzes the transfer of xylose from UDP-α-D-xylose onto β(1,4)-linked glucan chains The enzyme preferentially adds one xylose to unsubstituted glucans at the fourth position from the reducing end. When using cellopentaose (GGGGG) as substrate the enzyme produced mostly GXGGG, with minor amounts of XGGGG and GGXGG. Activity with cellohexaose was 4-fold higher, and produced GGXGGG [PMID 16982611]. Under high donor concentrations and longer incubation time the enzyme also adds a second xylose at the third position from the reducing end, forming GGXXGG [PMID 16982611]. Very small amounts of tri-xylosylated molecules GXXXGG) were also detected. The Arabidopsis thaliana XXT2 gene was cloned and overexpressed in insect cells, and detergent-slubilized extracts were analyzed for activity [PMID 16982611]. The activities of XXT1 and XXT2 appear identical in vitro.
   enzyme: 1,4-β-D-glucan xylosyltransferase, encoded by XT2 (AT4G02500); evidence: PMID 16982611. Note: This enzyme, which belongs to CAZy glycosyl transferase family GT34, catalyzes the transfer of xylose from UDP-α-D-xylose onto β(1,4)-linked glucan chains The enzyme preferentially adds one xylose to unsubstituted glucans at the fourth position from the reducing end. When using cellopentaose (GGGGG) as substrate the enzyme produced mostly GXGGG, with minor amounts of XGGGG and GGXGG. Activity with cellohexaose was 4-fold higher, and produced GGXGGG [PMID 16982611]. Under high donor concentrations and longer incubation time the enzyme also adds a second xylose at the third position from the reducing end, forming GGXXGG [PMID 16982611]. Very small amounts of tri-xylosylated molecules GXXXGG) were also detected. The Arabidopsis thaliana XXT2 gene was cloned and overexpressed in insect cells, and detergent-slubilized extracts were analyzed for activity [PMID 16982611]. The activities of XXT1 and XXT2 appear identical in vitro.
   enzyme: α-xylosyltransferase, encoded by XT1 (AT3G62720); evidence: PMID 12032363, 16982611. Note: This enzyme, which belongs to CAZy glycosyl transferase family GT34, catalyzes the transfer of xylose from UDP-α-D-xylose onto β(1,4)-linked glucan chains The enzyme preferentially adds one xylose to unsubstituted glucans at the fourth position from the reducing end. When using cellopentaose (GGGGG) as substrate the enzyme produced mostly GXGGG, with minor amounts of XGGGG and GGXGG [PMID 12032363]. Activity with cellohexaose was 4-fold higher, and produced GGXGGG [PMID 16982611]. Under high donor concentrations and longer incubation time the enzyme also adds a second xylose at the third position from the reducing end, forming GGXXGG [PMID 16982611]. Very small amounts of the tri-xylosylated molecule GXXXGG were also detected. The Arabidopsis thaliana XXT1 gene was cloned and overexpressed in the yeast Pichia pastoris, and the recombinant protein was patially purified and analyzed for activity [PMID 12032363]. A preformed precursor molecule is necessary for the addition of xylose. The enzyme from pea requires a minimum size of five glucose residues, while the enzyme from Arabidopsis requires only four. Large molecules, such as carboxymethyl cellulose, were also used [PMID 12032363]. The activities of XXT1 and XXT2 appear identical in vitro.
   enzyme: Xyloglucan glycosyltransferase 4, encoded by CSLC4 (AT3G28180); evidence: PMID 11554468, 17488821. Note: Efforts to identify the Golgi-localized glucan synthase responsible for xyloglucan biosynthesis by traditional methods of protein purification have not been successful [PMID 6457048, 8363577]. Because of the structural similarity between the β-linked glycan chains of xyloglucan and those of cellulose, the cellulose synthase-like (CSL) genes were suggested as candidates [PMID 11554468], and several results supported this suggestion [PMID 16574868, 19321749, 20497371]. The CSLC4 gene of Arabidopsis thaliana was found based on its homology with the CSLC gene of Tropaeolum majus (common Nasturium). The CSLC gene is highly upregulated during a growth phase during which nasturium accumulates large quantities of xyloglucan as a storage polysaccharide [PMID 17488821]. The Arabidopsis CSLC4 gene was cloned and expressed in the yeast Pichia pastoris. Even though the protein could be detected in Pichia pastoris cell extracts, no in vitro activity could be measured. However, cells expressing the gene accumulated soluble β-1,4-linked glucans oligosaccharides of between four and six residues in length. Pichia pastoris cells co-expressing both the Arabidopsis thaliana CSLC4 gene and the XXT1 gene (encoding xyloglucan 6-xylosyltransferase 1) accumulated much longer β-1,4-glucans, suggesting that the XT1 and CSLC4 proteins interact directly or indirectly to extend the length of the product [PMID 17488821].
- UDP-α-D-galactose + an N-acetyl-β-D-glucosaminyl-R => a type 1 histo-blood group antigen precursor disaccharide + UDP + H+ (EC 2.4.1.86; RXN-18259)
   enzyme: N-acetyl-beta-D-glucosaminide beta-(1,3)-galactosyltransferase, encoded by AT1G26810, AT1G27120, AT2G26100, AT3G14960, AT3G06440, AT1G74800, AT1G53290, AT5G62620, AT4G21060
- GDP-β-L-fucose + a β-D-GlcNAc-(1→2)-α-D-Man-(1→3)-[β-D-GlcNAc-(1→2)-α-D-Man-(1→6)]-[β-D-Xyl-(1→2)]-β-D-Man-(1→4)-β-D-GlcNAc-(1→4)-β-D-GlcNAc}-N-Asn-[protein] => a β-D-GlcNAc-(1→2)-α-D-Man-(1→3)-[β-D-GlcNAc-(1→2)-α-D-Man-(1→6)]-[β-D-Xyl-(1→2)]-β-D-Man-(1→4)-β-D-GlcNAc-(1→4)-[α-L-Fuc-(1→3)]-β-D-GlcNAc}-N-Asn-[protein] + H+ + GDP (EC 2.4.1.214; RXN-19009)
   enzyme: Glycoprotein 3-alpha-L-fucosyltransferase FUT11, encoded by FUT11 (AT3G19280); evidence: PMID 15686448, 12770780. Note: The Arabidopsis thaliana FUT11 gene encodes a protein with α1,3-fucosyltransferase activity [PMID 12770780, 15686448]. The gene was heterologously expressed in Pichia pastoris. The purification of the protein by affinity chromatography failed using Ni2+-chelate affinity matrix but was successful when Affi-Gel Blue matrix was used [PMID 12770780]. Use of this method required Triton-X100 for high-salt elution of the overexpressed protein.
   enzyme: glycoprotein 3-alpha-L-fucosyltransferase, encoded by AT1G49710
- a donor xyloglucan + an acceptor xyloglucan <=> a donor Xyloglucan with cleaved xyloglucanyl segment + an acceptor xyloglucan with xyloglucanyl segment (EC 2.4.1.207; 2.4.1.207-RXN)
   enzyme: xyloglucan:xyloglucosyl transferase, encoded by MERI5 (AT4G30270), AT4G25820, AT1G11545, AT1G10550, AT5G57530, AT4G30290, AT5G57550, AT4G03210, AT4G18990, AT2G01850, AT2G06850, AT5G57560, AT5G13870, AT3G48580, AT4G13080, AT3G25050, AT4G14130, AT4G25810, AT1G32170, AT5G57540, AT4G30280, AT3G44990, AT1G14720, AT2G14620, AT4G13090, AT1G65310, AT3G23730, AT5G65730, AT4G37800, AT5G48070, AT4G28850
   enzyme: xyloglucan endotransglucosylase, encoded by AT2G18800
- a 1,4-α-D-glucan + phosphate => a 1,4-α-D-glucan + α-D-glucopyranose 1-phosphate (EC 2.4.1.1; RXN0-5184)
   enzyme: phosphorylase, encoded by AT3G46970. Note: PHS2 (α-glucan phosphorylase 2) is a cytosolic enzyme involved in sucrose biosynthesis in the cytosol. It appears to be indirectly involved in starch degradation. In this process the maltose released from starch degradation in the chloroplast exported via MEX1 is used by DPE2 to attach glucosyl units to the poorly defined class of compounds referred to as Soluble HeteroGlycans (SHG). PHS2 can then liberate this deposited glucose in the form of α-D-glucopyranose 1-phosphate [PMID 16980562, 23393426, 16640603]. This model is supported by the observation that phs2 mutant plants have elevated levels of maltose at night as well as by in vitro and in vivo evidence that PHS2 acts on SHG [PMID 16980562, 16640603].
   enzyme: phosphorylase, encoded by AT3G29320; evidence: PMID 12508060, 20192737, 15173560. Note: In general, starch phosphorylases catalyzes the phosphorolysis of a linear glucan to glucose 1-phosphate. The reaction is reversible, but the level of phosphate and glucose 1-phosphate in the chloroplast may favor glucan degradation. There is, however, no strong evidence to support the role of the phosphorylase in starch degradation in Arabidopsis, however, this may differ between species [PMID 20192737]. There are generally two isoforms of starch phosphorylases in a starch-synthesizing cell, plastidic and cytosolic [PMID 15173560, 16980562]. A knockout of the Arabidopsis plastidic starch phosphorylase did not yield any detectable changes in starch metabolism. It was thus suggested that starch phosphorylase is not necessary for normal starch degradation in Arabidopsis leaf cells [PMID 15173560].
- dTDP-4-acetamido-α-D-fucose + β-D-ManNAcA-(1→4)-α-D-GlcNAc-PP-Und => H+ + α-D-Fuc4NAc-(1→4)-β-D-ManNAcA-(1→4)-GlcNAc-PP-Und + dTDP (EC 2.4.1.325; FUC4NACTRANS-RXN)
   enzyme: fucosyltransferase, encoded by FUT1 (AT2G03220); evidence: PMID 10373113, 11854459, 11743104. Note: Xyloglucan α-1,2-fucosyltransferase is a glycosyltransferase family 37 (GT37) enzyme that adds the terminal fucosyl residue on xyloglucan side chains in many plants. The enzyme was originally was purified from pea epicotyls, and the homologous FUT1 gene was identified in Arabidopsis thaliana [PMID 10373113]. The gene was cloned and expressed in COS cells, and xyloglucan α-1,2-fucosyltransferase activity was demonstrated in the cell extracts [PMID 11854459]. Cell walls of Arabidopsis thaliana mutants lacking KAM1 contain less than 2% of the wild-type amount of fucosylated xyloglucan. Despite this alteration in structure, mur2 plants show a normal growth habit and wall strength [PMID 11854459]. Several related enzymes have been discovered, but do not appear to be involved in xyloglucan synthesis [PMID 11743104].
- UDP-α-D-xylose + Man3GlcNAc4-[protein] => a β-D-GlcNAc-(1→2)-α-D-Man-(1→3)-[β-D-GlcNAc-(1→2)-α-D-Man-(1→6)]-[β-D-Xyl-(1→2)]-β-D-Man-(1→4)-β-D-GlcNAc-(1→4)-β-D-GlcNAc}-N-Asn-[protein] + H+ + UDP (EC 2.4.2.38; 2.4.2.38-RXN)
   enzyme: glycoprotein 2-beta-D-xylosyltransferase, encoded by AT3G57380, AT2G41640, AT2G03360, AT3G18180, AT3G18170, AT2G03370, AT3G10320
   enzyme: β-1,2-xylosyltransferase, encoded by XylT (AT5G55500); inhibited by UDP (competitive), UDP-α-D-glucose; evidence: PMID 12175019, 15686448, 12770780, 10781814. Note: The Arabidopsis thaliana XylT gene encodes a protein (XylT) which was demonstrated by heterologous expression in insect cells to have β1,2-xylosyltransferase activity [PMID 10781814, 15686448]. Arabidopsis XylT catalyzes the transfer of xylose from UDP-xylose to the N-linked oligosaccharides of glycoproteins [PMID 12770780, 15686448]. XylT is a type II membrane glycoprotein with a single transmembrane domain comprising amino acids 11-30 [PMID 10781814]. The N-terminal 31 residues delineating a short cytoplasmic tail and the hydrophobic transmembrane anchor (also known as the CT region) are sufficient to efficiently retain a reporter protein in the Golgi apparatus where XylT is located [PMID 12175019]. XylT possesses several glycosylation sites which have been shown not to be required for enzymatic activity but appear to be involved in stability of the protein [PMID 15686448]. The enzyme does not appear to require metal ions for activity although Mn2+ (1 mM), Mg2+, Co2+ (low concentrations) and Ca2+ were shown to have sligh stimulatory effects on enzyme activity, whilst Ni2+, Zn2+ and Co2+ (high concentrations) [PMID 15686448]. The activity of XylT was decreased for substrated which had been fucosylated by prior action of the Arabidopsis fucosyltransferase FucT [PMID 15686448].
- UDP-α-D-galactose + an α-Gal-(1→2)-[α-(1→6)-oligomannan] => UDP + a β-Gal-(1→3)-α-Gal-(1→2)-[α-(1→6)-oligomannan] + H+ (EC 2.4.1; RXN-19357)
   enzyme: enzyme, encoded by AT5G57500
- UDP-N-acetyl-α-D-glucosamine + a [protein with EGF-like domain]-3-O-α-L-fucosy-(L-serine/L-threonine) => UDP + a [protein with EGF-like domain]-3-O-[N-acteyl-β-D-glucosaminyl-(1→3)-α-L-fucosyl]-(L-serine/L-threonine) + H+ (EC 2.4.1.222; 2.4.1.222-RXN)
   enzyme: O-fucosylpeptide 3-beta-N-acetylglucosaminyltransferase, encoded by AT2G37730, AT4G11350, AT4G15240, AT4G23490, AT3G11420, AT1G07850, AT1G01570, AT5G41460, AT4G00295
